OptFlux repository model iJK849: Amino acid metabolism, fumarate
Organism: an organism that the file does not name
1 reaction.

- fum + H2O <-> mal in the cytosol. fumarase, no gene assigned.